Automatic matches of the figure's words to Homo sapiens gene names (unchecked): AIMP2, ALDH7A1, PDE2A, PDE9A, PDE10A, PDE11A, PDE1A, PDE1B, PDE1C, PDE3A, PDE3B, PDE4A, PDE4B, PDE4C, PDE4D, PDE6A, PDE6B, PDE6C, PDE7A, PDE7B, PDE8A, PDE8B, EIF2A, EIF2S1, APRT, MFAP1, EIF2AK3, PRKAR1A, PRKAR1B, PRKAR2A, PRKAR2B, PRKACA, PRKACB, PRKACG, CRK, MAPK14, MAPK1, GRAP2, AHSA1, POLDIP2, MAPK11, MAPK12, MAPK13, CAMP

Caption: A schematic illustration of the proposed mechanism through which amlexanox attenuates TBI-induced neuronal death. (A) Pathophysiological cascade following TBI: TBI leads to an excessive influx of intracellular Zn²⁺, which in turn activates PDE enzymes. Elevated PDE activity decreases intracellular cAMP levels, resulting in reduced activation of PKA. Diminished PKA signaling contributes to the increased phosphorylation of p38 MAPK and elevated mitochondrial reactive oxygen species (MT-ROS) production, ultimately leading to mitochondrial dysfunction. Concurrently, TBI induces ER stress through activating the PERK pathway and phosphorylation of eIF2α, impairing lysosomal function. This disruption in lysosomal activity inhibits autophagosome-lysosome fusion, causing autolysosome accumulation and inefficient autophagic flux, which together exacerbate neuronal apoptosis and cell death. (B) Neuroprotective mechanism of AMX following TBI: Post-injury administration of AMX inhibits PDE activity, resulting in increased intracellular cAMP levels and reactivated PKA signaling. Activated PKA suppresses p-p38 MAPK phosphorylation and reduces MT-ROS generation, thereby stabilizing mitochondrial function. In parallel, AMX attenuates ER stress by downregulating the p-PERK and p-eIF2α pathways, thereby restoring lysosomal integrity. Enhanced lysosomal function promotes autophagosome-lysosome fusion and improves autophagic flux by reducing autolysosome accumulation. These combined effects of AMX alleviate multiple secondary injury mechanisms and contribute to reduced neuronal death following TBI
Paper: Amlexanox Ameliorates Traumatic Brain Injury by Restoring Autophagy-Lysosomal Function via cAMP Signaling Modulation. Seo Young Woo, et al. Int J Biol Sci. 2025;21(10). PMC12320245, F6
Pathway figure: Schematic illustration of the proposed mechanism through which amlexanox attenuates TBI-induced neuronal death
